Automatic matches of the figure's words to Homo sapiens gene names (unchecked): SHH, GAS1, BOC

Caption: Negative feedback loops in the SHH signaling pathway driven by SHH-binding proteins. The membrane proteins Gas1, Cdo, and Boc promote the activation of Smo and are transcriptionally inhibited by SHH signaling. Conversely, Ptc1 and Hhip1 are transcriptionally induced by Gli activation and inhibit the transduction of a SHH signal to Smo.
Paper: Establishing and Interpreting Graded Sonic Hedgehog Signaling during Vertebrate Neural Tube Patterning: The Role of Negative Feedback. Vanessa Ribes, et al. Cold Spring Harb Perspect Biol. 2009 Aug;1(2):a002014. PMC2742090, Figure 4
Pathway figure: Negative feedback loops in the SHH signaling pathway driven by SHH-binding proteins
